Prkcsh: innate immunity interactions
Curated in InnateDB. Organism: Mus musculus.

- Complex of 3 interactors (physical association). anti bait coimmunoprecipitation, neuroblastoma cell line, PMID 22337885
- Prkcsh interacts with D3Bwg0562e (physical association). anti tag coimmunoprecipitation, epithelial cell, embryonic kidney cell line, PMID 22337885; affinity chromatography technology, PMID 22337885
- Prkcsh interacts with Prkcz (physical association). anti bait coimmunoprecipitation, adipocyte, PMID 15707389
- Prkcsh interacts with Trim67 (physical association). anti tag coimmunoprecipitation, epithelial cell, embryonic kidney cell line, PMID 22337885; affinity chromatography technology, PMID 22337885
- Prkcsh interacts with Trim9 (physical association). two hybrid, PMID 22337885; anti tag coimmunoprecipitation, epithelial cell, embryonic kidney cell line, PMID 22337885; affinity chromatography technology, PMID 22337885